traumatin and (Z)-3-hexen-1-yl acetate biosynthesis

Organisms with evidence: Oryza sativa, Arabidopsis thaliana
Source: MetaCyc

Reaction steps:
1. oxygen + α-linolenate => 13(S)-HPOTE (EC 1.13.11.12; RXN-1321)
   enzyme: linolenate 13S-lipoxygenase [Oryza sativa], encoded by RLL2 (Os08g0508800)
   enzyme: lipoxygenase [Arabidopsis thaliana], encoded by LOX2 (At3g45140); located in chloroplast
2. 13(S)-HPOTE => (9Z)-12-oxo-dodec-9-enoate + (Z)-3-hexanal (EC 4.2.1.M19, 4.2.1.M17; RXN-1345)
   enzyme: 13-HPOTE lyase, gene not recorded (protein 9/13-hydroperoxide lyase)
   enzyme: 13-HPOTE lyase [Oryza sativa], encoded by HPL1 (Q7X9C2)
   enzyme: 13(S)-hydroperoxylinolenate lyase [Arabidopsis thaliana], encoded by CYP74B2 (At4g15440)
   enzyme: 13(S)-hydroperoxylinolenate lyase [Oryza sativa], encoded by HPL2
3. (Z)-3-hexanal + NADH + H+ => (3Z)-hex-3-en-1-ol + NAD+ (RXN-1347)
   no enzyme is linked to this step in the database
4. acetyl-CoA + (3Z)-hex-3-en-1-ol => (3Z)-hex-3-en-1-yl acetate + coenzyme A (EC 2.3.1.195; RXN-11852)
   enzyme: (Z)-3-hexen-1-ol acetyltransferase [Arabidopsis thaliana], encoded by AT3G03480 (At3g03480)
5. (Z)-3-hexanal => (E)-2-hexenal (RXN-1346; spontaneous)
   follows step 2
6. (E)-2-hexenal + NADPH + H+ <=> (E)-2-hexenol + NADP+ (EC 1.1.1.2; RXN-12299)
   enzyme: trans-2-hexenal reductase [Arabidopsis thaliana], encoded by SDR2b (At2g24190)
   enzyme: trans-hexenal reductase [Arabidopsis thaliana], encoded by SDR1 (At3g61220); located in cytosol
   enzyme: trans-2-hexenal reductase [Arabidopsis thaliana], encoded by ChlADR (At1g54870), AKR4C9 (At2g37770); located in chloroplast
   enzyme: trans-2-hexenal reducatase [Arabidopsis thaliana], encoded by ChlADR (At3g04000)
7. linoleate + oxygen => (13S)-HPODE (EC 1.13.11.12; LIPOXYGENASE-RXN)
   enzyme: linoleate 13S-lipoxygenase, gene not recorded
   enzyme: linoleate 13S-lipoxygenase [Oryza sativa], encoded by RLL2 (Os08g0508800)
8. (13S)-HPODE => (9Z)-12-oxo-dodec-9-enoate + 1-hexanal (EC 4.2.1.M19, 4.2.1.M17; HYDROHEX-RXN)
   enzyme: 13-HPODElyase [Oryza sativa], encoded by HPL1 (Q7X9C2)
   enzyme: 13-HPODE lyase, gene not recorded (protein 9/13-hydroperoxide lyase)
   enzyme: 13(S)-hydroperoxyoctadeca-9,11-dienoate lyase [Arabidopsis thaliana], encoded by CYP74B2 (At4g15440)
   enzyme: 13(S)-hydroperoxyoctadeca-9,11-dienoate lyase [Oryza sativa], encoded by HPL2
9. oxygen + (9Z)-12-oxo-dodec-9-enoate => 9-hydroperoxytraumatin (EC 1.13.11.12; RXN-23334)
   no enzyme is linked to this step in the database
   follows step 2
10. 9-hydroperoxytraumatin + (9Z)-12-oxo-dodec-9-enoate => 9-hydroxy traumatin + 9,10-epoxy-12-oxododecanoate (EC 1.11.2.3; RXN-23335)
   no enzyme is linked to this step in the database
   follows step 8, 2
11. (9Z)-12-oxo-dodec-9-enoate => traumatin (RXN-1349)
   no enzyme is linked to this step in the database
   follows step 8, 2
12. 2 traumatin + oxygen => 2 traumatate + 2 H+ (RXN-23336; spontaneous)

Genes (10): RLL2, LOX2, HPL1, CYP74B2, HPL2, AT3G03480, SDR2b, SDR1, ChlADR, AKR4C9

Identifier: PWY-5410
Synonyms: traumatin and (Z)-3-hexen-1-yl acetate biosynthesis,13-lipoxygenase and 13-hydroperoxide lyase pathway,13-LOX and 13-HPL pathway
Pathway class: Fatty Acid Derivative Biosynthesis
Part of: superpathway of lipoxygenase
Expected taxonomic range: Embryophyta
